Relations of Homo sapiens DUSP12 in PhosphoSitePlus, through Pathway Commons

DUSP12 has its phosphorylation controlled by SRC [PMID 36370849].